Kinetic measurements of one enzymatic reaction
Arabidopsis thaliana: phenol beta-glucosyltransferase (EC 2.4.1.35), UGT71C1 (O82381). Source: Regioselectivity of glucosylation of caffeic acid by a UDP-glucose:glucosyltransferase is maintained in planta (PMID 12741958).
  forward direction; rate law Michaelis-Menten; recombinant; pH 7, 30 °C; concentration(UDPglucose) 0.005 M, concentration(unknown compound) 0.005 mg/ml, concentration(2-Coumarate) 0 to 0.005 M, Km(2-Coumarate) 0.0008 M, kcat/Km(2-Coumarate) 240 M^-1 s^-1

Reaction: UDPglucose + 2-Coumarate <-> UDP + trans-beta-D-Glucosyl-2-hydroxycinnamate (SABIO-RK)